Left side:
- a uridine in 12S rRNA: GENERIC:17791; reactive part UMP residue (CHEBI:65315)
- S-adenosyl-L-methionine [S-adenosyl-L-methionine zwitterion]: CHEBI:59789; formula C15H23N6O5S, charge 1; SMILES C[S+](CC[C@H]([NH3+])C(=O)[O-])C[C@H]1O[C@@H](n2cnc3c(N)ncnc32)[C@H](O)[C@@H]1O
Right side:
- a 5-methyluridine in 12S rRNA: GENERIC:17792; reactive part 5-methyluridine 5'-phosphate residue (CHEBI:74447)
- S-adenosyl-L-homocysteine [S-adenosyl-L-homocysteine zwitterion]: CHEBI:57856; formula C14H20N6O5S, charge 0; SMILES Nc1ncnc2c1ncn2[C@@H]1O[C@H](CSCC[C@H]([NH3+])C(=O)[O-])[C@@H](O)[C@H]1O
- H(+) [hydron]: CHEBI:15378; formula H, charge 1; SMILES [H+]
Reaction SMILES (left to right): *O[C@H]1[C@@H](O)[C@H](N2C=CC(=O)NC2=O)O[C@@H]1COP(*)(=O)[O-].C[S+](CC[C@H]([NH3+])C(=O)[O-])C[C@H]1O[C@@H](N2C=NC3=C2N=CN=C3N)[C@H](O)[C@@H]1O>>*O[C@H]1[C@@H](O)[C@H](N2C=C(C)C(=O)NC2=O)O[C@@H]1COP(*)(=O)[O-].NC1=NC=NC2=C1N=CN2[C@@H]1O[C@H](CSCC[C@H]([NH3+])C(=O)[O-])[C@@H](O)[C@H]1O.[H+]
Status: approved, chemically balanced.

Enzymes curated in Swiss-Prot (4 proteins, 4 organisms):
- Homo sapiens (Human): TRMT2B, tRNA (uracil-5-)-methyltransferase homolog B (Q96GJ1; physiological direction left-to-right; experimental; PMID:31948311)
- Mus musculus (Mouse): Trmt2b, tRNA (uracil-5-)-methyltransferase homolog B (Q8BQJ6; physiological direction left-to-right; experimental; PMID:31736397)
- Danio rerio (Zebrafish) (Brachydanio rerio): trmt2b, tRNA (uracil-5-)-methyltransferase homolog B (A4QP75; physiological direction left-to-right; by similarity)
- Pongo abelii (Sumatran orangutan) (Pongo pygmaeus abelii): TRMT2B, tRNA (uracil-5-)-methyltransferase homolog B (Q5RFM7; physiological direction left-to-right; by similarity)

Literature: PMID:31736397, PMID:31948311

These participants make up RHEA:69859: a uridine in 12S rRNA + S-adenosyl-L-methionine = a 5-methyluridine in 12S rRNA + S-adenosyl-L-homocysteine + H(+)
Specific form of: a uridine in RNA + S-adenosyl-L-methionine = a 5-methyluridine in RNA + S-adenosyl-L-homocysteine + H(+) (RHEA:69867)
